MNXR128718: carboxylesterase

Reaction: H(+) (MNXM1) + Dioctanoylglycerol (MNXM730424) + octanoate (MNXM750) = 1,2,3-trioctanoylglycerol (MNXM87785) + H2O (WATER)
Mass and charge balanced.
Compounds:
- H(+) (MNXM1; mnx:PROTON), H, charge 1, SMILES [H+]
- Dioctanoylglycerol (MNXM730424; sabiorkM:28989), C19H36O5, charge 0, SMILES CCCCCCCC(=O)OCC(CO)OC(=O)CCCCCCC
- octanoate (MNXM750; chebi:25646), C8H15O2, charge -1, SMILES CCCCCCCC(=O)[O-]
- 1,2,3-trioctanoylglycerol (MNXM87785; chebi:76978), C27H50O6, charge 0, SMILES CCCCCCCC(=O)OCC(COC(=O)CCCCCCC)OC(=O)CCCCCCC
- H2O (WATER; mnx:WATER), H2O, charge 0, SMILES [H]O[H]
EC numbers: 3.1.1.1 (carboxylesterase)

The same reaction in each source database:
- SABIO-RK 13570: H2O + Tricaprilin = Octanoate + Dioctanoylglycerol
